BM 42304
organism not stated, Comparative Toxicogenomics Database, MeSH C039804

BM 42304 results in decreased activity of protein:
- SLC25A20 (PMID 12439634)
